MNXR153854: 2 acyl acyl carrier protein glycerophospho glycerol acyltransferase n C160

Reaction: Phosphatidylethanolamine (dioctadec-11-enoyl, n-C18:1) (MNXM2150) + acyl carrier protein = 2-Acyl-sn-glycero-3-phosphoethanolamine (n-C18:1) (MNXM3449) + Cis-octadec-11-enoyl-[acyl-carrier protein] (n-C18:1) (MNXM89950)
Not balanced or not checked.
Compounds:
- Phosphatidylethanolamine (dioctadec-11-enoyl, n-C18:1) (MNXM2150; biggM:pe181), C41H78NO8P, charge 0, SMILES CCCCCCC=CCCCCCCCCCC(=O)OCC(COP(=O)([O-])OCC[NH3+])OC(=O)CCCCCCCCCC=CCCCCCC
- acyl carrier protein (named as in the source reaction)
- 2-Acyl-sn-glycero-3-phosphoethanolamine (n-C18:1) (MNXM3449; biggM:2agpe181), C23H46NO7P, charge 0, SMILES CCCCCCC=CCCCCCCCCCC(=O)OCC(O)COP(=O)([O-])OCC[NH3+]
- Cis-octadec-11-enoyl-[acyl-carrier protein] (n-C18:1) (MNXM89950; biggM:octeACP), C29H53N2O8PS*, charge -1, SMILES [*]OP(=O)([O-])OCC(C)(C)C(O)C(=O)NCCC(=O)NCCSC(=O)CCCCCCCCCCCCCCCC=C

The same reaction in each source database:
- BiGG 2AACLPPEAT181 (2 acyl acyl carrier protein glycerophospho glycerol acyltransferase n C160): Acyl carrier protein + Phosphatidylethanolamine (dioctadec-11-enoyl, n-C18:1) = 2-Acyl-sn-glycero-3-phosphoethanolamine (n-C18:1) + Cis-octadec-11-enoyl-[acyl-carrier protein] (n-C18:1)
